Pathway figure: Exploring the mechanism of YangXue QingNao Wan based on network pharmacology in the treatment of Alzheimer’s disease
Paper: Exploring the mechanism of YangXue QingNao Wan based on network pharmacology in the treatment of Alzheimer’s disease. Yuying Zhang, et al. Front Genet. 2022;13:942203. PMC9465410, F4
Text mining of the figure suggests these Homo sapiens genes: BACE1, APP, PSEN1, APOE

Caption: YXQNW may promote blood flow velocity in AD treatment. (A) Summary of CBF reduction in AD; (B) regulation of blood coagulation_GPIb-IX-V-dependent platelet activation; (C) ACM regulation of smooth muscle contraction; (D) muscle contraction and vasodilation_relaxin signaling pathway. (The red marker is the target of YXQNW).
